Coenzyme F420 biosynthesis in Mycobacterium sp. (strain JLS)

Class: Cofactor biosynthesis

Member: Phosphoenolpyruvate transferase, gene fbiA (Mjls_1360), UniProt A3PW85, EC 2.7.8.28
  enolpyruvoyl-2-diphospho-5'-guanosine + 7,8-didemethyl-8-hydroxy-5-deazariboflavin = dehydro coenzyme F420-0 + GMP + H(+) [RHEA:27510]
  Cofactors: Mg(2+)
  Function: Catalyzes the transfer of the phosphoenolpyruvate moiety from enoylpyruvoyl-2-diphospho-5'-guanosine (EPPG) to 7,8-didemethyl-8-hydroxy-5-deazariboflavin (FO) with the formation of dehydro coenzyme F420-0 and GMP.
  Evidence for the pathway: by sequence model
Member: Phosphoenolpyruvate guanylyltransferase, gene fbiD (Mjls_1906), UniProt A3PXR7, EC 2.7.7.105
  phosphoenolpyruvate + GTP + H(+) = enolpyruvoyl-2-diphospho-5'-guanosine + diphosphate [RHEA:30519]
  Function: Guanylyltransferase that catalyzes the activation of phosphoenolpyruvate (PEP) as enolpyruvoyl-2-diphospho-5'-guanosine, via the condensation of PEP with GTP. It is involved in the biosynthesis of coenzyme F420, a hydride carrier cofactor.
  Evidence for the pathway: by sequence model
